RHEA:27489: D-sedoheptulose-7-phosphate isomerase

Enzyme classification: EC 5.3.1.28, D-sedoheptulose-7-phosphate isomerase
Equation: 2 D-sedoheptulose 7-phosphate = D-glycero-alpha-D-manno-heptose 7-phosphate + D-glycero-beta-D-manno-heptose 7-phosphate
Left side:
- 2 x D-sedoheptulose 7-phosphate [sedoheptulose 7-phosphate(2−)]: CHEBI:57483; formula C7H13O10P, charge -2; SMILES O=C(CO)[C@@H](O)[C@H](O)[C@H](O)[C@H](O)COP(=O)([O-])[O-]
Right side:
- D-glycero-alpha-D-manno-heptose 7-phosphate [D-glycero-α-D-manno-heptose 7-phosphate(2−)]: CHEBI:60203; formula C7H13O10P, charge -2; SMILES O=P([O-])([O-])OC[C@@H](O)[C@H]1O[C@H](O)[C@@H](O)[C@@H](O)[C@@H]1O
- D-glycero-beta-D-manno-heptose 7-phosphate [D-glycero-β-D-manno-heptose 7-phosphate(2−)]: CHEBI:60204; formula C7H13O10P, charge -2; SMILES O=P([O-])([O-])OC[C@@H](O)[C@H]1O[C@@H](O)[C@@H](O)[C@@H](O)[C@@H]1O
Reaction SMILES (left to right): O=C(CO)[C@@H](O)[C@H](O)[C@H](O)[C@H](O)COP(=O)([O-])[O-].O=C(CO)[C@@H](O)[C@H](O)[C@H](O)[C@H](O)COP(=O)([O-])[O-]>>[H][C@]1([C@H](O)COP(=O)([O-])[O-])O[C@H](O)[C@@H](O)[C@@H](O)[C@@H]1O.[H][C@]1([C@H](O)COP(=O)([O-])[O-])O[C@@H](O)[C@@H](O)[C@@H](O)[C@@H]1O
Status: approved, chemically balanced.
Gene Ontology function: GO:0008968 D-sedoheptulose 7-phosphate isomerase activity
Cross-references: EcoCyc RXN0-4301; MetaCyc RXN0-4301; KEGG R09768

Enzymes curated in Swiss-Prot (208 proteins, 207 organisms):
- Burkholderia pseudomallei (strain K96243): gmhA, Phosphoheptose isomerase (Q93UJ2; experimental; PMID:20447408)
- Campylobacter jejuni subsp. jejuni serotype O:2 (strain ATCC 700819 / NCTC 11168): gmhA2, Phosphoheptose isomerase 2 (Q9PMN3; experimental; PMID:31449400); gmhA1, Phosphoheptose isomerase 1 (Q9PNE6)
- Escherichia coli (strain K12): gmhA, Phosphoheptose isomerase (P63224; experimental; PMID:18056714)
- Mycobacterium tuberculosis (strain ATCC 25618 / H37Rv): gmhA, Phosphoheptose isomerase (P9WGG1; experimental; PMID:33257730)
- Actinobacillus pleuropneumoniae serotype 3 (strain JL03): gmhA, Phosphoheptose isomerase (B0BP79; by sequence model)
- Actinobacillus pleuropneumoniae serotype 5b (strain L20): gmhA, Phosphoheptose isomerase (A3N0F8; by sequence model)
- Actinobacillus pleuropneumoniae serotype 7 (strain AP76): gmhA, Phosphoheptose isomerase (B3H1D8; by sequence model)
- Actinobacillus succinogenes (strain ATCC 55618 / DSM 22257 / CCUG 43843 / 130Z): gmhA, Phosphoheptose isomerase (A6VLR0; by sequence model)
- Aeromonas hydrophila subsp. hydrophila (strain ATCC 7966 / DSM 30187 / BCRC 13018 / CCUG 14551 / JCM 1027 / KCTC 2358 / NCIMB 9240 / NCTC 8049): gmhA, Phosphoheptose isomerase (A0KIK9; by sequence model)
- Aeromonas salmonicida (strain A449): gmhA, Phosphoheptose isomerase (A4SPH9; by sequence model)
- Akkermansia muciniphila (strain ATCC BAA-835 / DSM 22959 / JCM 33894 / BCRC 81048 / CCUG 64013 / CIP 107961 / Muc): gmhA, Phosphoheptose isomerase (B2UNE0; by sequence model)
- Aliarcobacter butzleri (strain RM4018) (Arcobacter butzleri): gmhA, Phosphoheptose isomerase (A8EVR5; by sequence model)
- Alkalilimnicola ehrlichii (strain ATCC BAA-1101 / DSM 17681 / MLHE-1): gmhA, Phosphoheptose isomerase (Q0A6I9; by sequence model)
- Alteromonas mediterranea (strain DSM 17117 / CIP 110805 / LMG 28347 / Deep ecotype): gmhA, Phosphoheptose isomerase (B4RXI5; by sequence model)
- Aneurinibacillus thermoaerophilus: gmhA, Phosphoheptose isomerase (Q9AGY7; by sequence model)
- Aquifex aeolicus (strain VF5): gmhA, Phosphoheptose isomerase (O67054; by sequence model)
- Aromatoleum aromaticum (strain DSM 19018 / LMG 30748 / EbN1) (Azoarcus sp. (strain EbN1)): gmhA, Phosphoheptose isomerase (Q5P6Y3; by sequence model)
- Azoarcus olearius: gmhA, Phosphoheptose isomerase (A1K3T2; by sequence model)
- Azotobacter vinelandii (strain DJ / ATCC BAA-1303): gmhA, Phosphoheptose isomerase (C1DQ86; by sequence model)
- Bordetella avium (strain 197N): gmhA, Phosphoheptose isomerase (Q2KU87; by sequence model)
- Bradyrhizobium sp. (strain BTAi1 / ATCC BAA-1182): gmhA, Phosphoheptose isomerase (A5EN81; by sequence model)
- Bradyrhizobium sp. (strain ORS 278): gmhA, Phosphoheptose isomerase (A4YYB9; by sequence model)
- Buchnera aphidicola subsp. Acyrthosiphon pisum (strain 5A): gmhA, Phosphoheptose isomerase (B8D943; by sequence model)
- Buchnera aphidicola subsp. Acyrthosiphon pisum (strain APS) (Acyrthosiphon pisum symbiotic bacterium): gmhA, Phosphoheptose isomerase (P57338; by sequence model)
- Buchnera aphidicola subsp. Acyrthosiphon pisum (strain Tuc7): gmhA, Phosphoheptose isomerase (B8D7E7; by sequence model)
- Buchnera aphidicola subsp. Schizaphis graminum (strain Sg): gmhA, Phosphoheptose isomerase (Q8K9R9; by sequence model)
- Burkholderia mallei (strain ATCC 23344): gmhA, Phosphoheptose isomerase (Q9AI36; by sequence model)
- Burkholderia pseudomallei (strain 1710b): gmhA, Phosphoheptose isomerase (Q3JP41; by sequence model)
- Campylobacter concisus (strain 13826): gmhA, Phosphoheptose isomerase (A7ZE25; by sequence model)
- Campylobacter jejuni subsp. jejuni serotype O:6 (strain 81116 / NCTC 11828): gmhA, Phosphoheptose isomerase (A8FMK7; by sequence model)
- Campylobacter lari (strain RM2100 / D67 / ATCC BAA-1060): gmhA, Phosphoheptose isomerase (B9KFJ1; by sequence model)
- Chlorobaculum parvum (strain DSM 263 / NCIMB 8327) (Chlorobium vibrioforme subsp. thiosulfatophilum): gmhA, Phosphoheptose isomerase (B3QL68; by sequence model)
- Chlorobaculum tepidum (strain ATCC 49652 / DSM 12025 / NBRC 103806 / TLS) (Chlorobium tepidum): gmhA, Phosphoheptose isomerase (Q8KAW3; by sequence model)
- Chlorobium chlorochromatii (strain CaD3): gmhA, Phosphoheptose isomerase (Q3AUB6; by sequence model)
- Chlorobium limicola (strain DSM 245 / NBRC 103803 / 6330): gmhA, Phosphoheptose isomerase (B3EHV1; by sequence model)
- Chlorobium phaeobacteroides (strain DSM 266 / SMG 266 / 2430): gmhA, Phosphoheptose isomerase (A1BJG0; by sequence model)
- Chlorobium phaeovibrioides (strain DSM 265 / 1930) (Prosthecochloris vibrioformis (strain DSM 265)): gmhA, Phosphoheptose isomerase (A4SGN4; by sequence model)
- Chromohalobacter israelensis (strain ATCC BAA-138 / DSM 3043 / CIP 106854 / NCIMB 13768 / 1H11) (Chromohalobacter salexigens): gmhA, Phosphoheptose isomerase (Q1QVF5; by sequence model)
- Citrifermentans bemidjiense (strain ATCC BAA-1014 / DSM 16622 / JCM 12645 / Bem) (Geobacter bemidjiensis): gmhA, Phosphoheptose isomerase (B5EGN2; by sequence model)
- Clostridium acetobutylicum (strain ATCC 824 / DSM 792 / JCM 1419 / IAM 19013 / LMG 5710 / NBRC 13948 / NRRL B-527 / VKM B-1787 / 2291 / W): gmhA, Phosphoheptose isomerase (Q97EQ4; by sequence model)
- Colwellia psychrerythraea (strain 34H / ATCC BAA-681) (Vibrio psychroerythus): gmhA, Phosphoheptose isomerase (Q47VU0; by sequence model)
- Coxiella burnetii (strain CbuG_Q212) (Coxiella burnetii (strain Q212)): gmhA, Phosphoheptose isomerase (B6J2U5; by sequence model)
- Coxiella burnetii (strain CbuK_Q154) (Coxiella burnetii (strain Q154)): gmhA, Phosphoheptose isomerase (B6J4R0; by sequence model)
- Coxiella burnetii (strain Dugway 5J108-111): gmhA, Phosphoheptose isomerase (A9KBY6; by sequence model)
- Coxiella burnetii (strain RSA 331 / Henzerling II): gmhA, Phosphoheptose isomerase (A9NAA5; by sequence model)
- Coxiella burnetii (strain RSA 493 / Nine Mile phase I): gmhA, Phosphoheptose isomerase (Q83AY4; by sequence model)
- Crocosphaera subtropica (strain ATCC 51142 / BH68) (Cyanothece sp. (strain ATCC 51142)): gmhA, Phosphoheptose isomerase (B1WYG5; by sequence model)
- Cronobacter sakazakii (strain ATCC BAA-894) (Enterobacter sakazakii): gmhA, Phosphoheptose isomerase (A7MI45; by sequence model)
- Cytophaga hutchinsonii (strain ATCC 33406 / DSM 1761 / CIP 103989 / NBRC 15051 / NCIMB 9469 / D465): gmhA, Phosphoheptose isomerase (Q11Y71; by sequence model)
- Dechloromonas aromatica (strain RCB): gmhA, Phosphoheptose isomerase (Q47IS3; by sequence model)
- Desulfovibrio desulfuricans (strain ATCC 27774 / DSM 6949 / MB): gmhA, Phosphoheptose isomerase (B8J0B1; by sequence model)
- Edwardsiella ictaluri (strain 93-146): gmhA, Phosphoheptose isomerase (C5B7W2; by sequence model)
- Enterobacter sp. (strain 638): gmhA, Phosphoheptose isomerase (A4W6W5; by sequence model)
- Erwinia tasmaniensis (strain DSM 17950 / CFBP 7177 / CIP 109463 / NCPPB 4357 / Et1/99): gmhA, Phosphoheptose isomerase (B2VIQ7; by sequence model)
- Escherichia coli (strain 55989 / EAEC): gmhA, Phosphoheptose isomerase (B7LHF3; by sequence model)
- Escherichia coli (strain ATCC 8739 / DSM 1576 / NBRC 3972 / NCIMB 8545 / WDCM 00012 / Crooks): gmhA, Phosphoheptose isomerase (B1IPP6; by sequence model)
- Escherichia coli (strain K12 / DH10B): gmhA, Phosphoheptose isomerase (B1XD84; by sequence model)
- Escherichia coli (strain K12 / MC4100 / BW2952): gmhA, Phosphoheptose isomerase (C4ZRV8; by sequence model)
- Escherichia coli (strain SE11): gmhA, Phosphoheptose isomerase (B6HZW0; by sequence model)
- Escherichia coli (strain SMS-3-5 / SECEC): gmhA, Phosphoheptose isomerase (B1LHM8; by sequence model)
- Escherichia coli O127:H6 (strain E2348/69 / EPEC): gmhA, Phosphoheptose isomerase (B7UJB5; by sequence model)
- Escherichia coli O139:H28 (strain E24377A / ETEC): gmhA, Phosphoheptose isomerase (A7ZHY1; by sequence model)
- Escherichia coli O157:H7: gmhA, Phosphoheptose isomerase (P63225; by sequence model)
- Escherichia coli O157:H7 (strain EC4115 / EHEC): gmhA, Phosphoheptose isomerase (B5Z0M1; by sequence model)
- Escherichia coli O17:K52:H18 (strain UMN026 / ExPEC): gmhA, Phosphoheptose isomerase (B7N8A8; by sequence model)
- Escherichia coli O45:K1 (strain S88 / ExPEC): gmhA, Phosphoheptose isomerase (B7MC74; by sequence model)
- Escherichia coli O6:H1 (strain CFT073 / ATCC 700928 / UPEC): gmhA, Phosphoheptose isomerase (P63226; by sequence model)
- Escherichia coli O6:K15:H31 (strain 536 / UPEC): gmhA, Phosphoheptose isomerase (Q0TL93; by sequence model)
- Escherichia coli O7:K1 (strain IAI39 / ExPEC): gmhA, Phosphoheptose isomerase (B7NKV9; by sequence model)
- Escherichia coli O8 (strain IAI1): gmhA, Phosphoheptose isomerase (B7M252; by sequence model)
- Escherichia coli O81 (strain ED1a): gmhA, Phosphoheptose isomerase (B7MQ59; by sequence model)
- Escherichia coli O9:H4 (strain HS): gmhA, Phosphoheptose isomerase (A7ZWI6; by sequence model)
- Escherichia fergusonii (strain ATCC 35469 / DSM 13698 / CCUG 18766 / IAM 14443 / JCM 21226 / LMG 7866 / NBRC 102419 / NCTC 12128 / CDC 0568-73): gmhA, Phosphoheptose isomerase (B7LW94; by sequence model)
- Fusobacterium nucleatum subsp. nucleatum (strain ATCC 25586 / DSM 15643 / BCRC 10681 / CIP 101130 / JCM 8532 / KCTC 2640 / LMG 13131 / VPI 4355): gmhA, Phosphoheptose isomerase (Q8R6A2; by sequence model)
- Geobacter metallireducens (strain ATCC 53774 / DSM 7210 / GS-15): gmhA, Phosphoheptose isomerase (Q39X62; by sequence model)
- Geobacter sp. (strain M21): gmhA, Phosphoheptose isomerase (C6E6C5; by sequence model)
- Geobacter sulfurreducens (strain ATCC 51573 / DSM 12127 / PCA): gmhA, Phosphoheptose isomerase (Q74BF4; by sequence model)
- Geotalea daltonii (strain DSM 22248 / JCM 15807 / FRC-32) (Geobacter daltonii): gmhA, Phosphoheptose isomerase (B9M5R7; by sequence model)
- Geotalea uraniireducens (strain Rf4) (Geobacter uraniireducens): gmhA, Phosphoheptose isomerase (A5G5G9; by sequence model)
- Glaesserella parasuis serovar 5 (strain SH0165) (Haemophilus parasuis): gmhA, Phosphoheptose isomerase (B8F3D3; by sequence model)
- Granulibacter bethesdensis (strain ATCC BAA-1260 / CGDNIH1): gmhA, Phosphoheptose isomerase (Q0BRW8; by sequence model)
- Haemophilus ducreyi (strain 35000HP / ATCC 700724): gmhA, Phosphoheptose isomerase (O87340; by sequence model)
- Haemophilus influenzae (strain 86-028NP): gmhA, Phosphoheptose isomerase (Q4QLB7; by sequence model)
- Haemophilus influenzae (strain ATCC 51907 / DSM 11121 / KW20 / Rd): gmhA, Phosphoheptose isomerase (P45093; by sequence model)
- Haemophilus influenzae (strain PittEE): gmhA, Phosphoheptose isomerase (A5UCS8; by sequence model)
- Haemophilus influenzae (strain PittGG): gmhA, Phosphoheptose isomerase (A5UIU8; by sequence model)
- Halorhodospira halophila (strain DSM 244 / SL1) (Ectothiorhodospira halophila (strain DSM 244 / SL1)): gmhA, Phosphoheptose isomerase (A1WYV6; by sequence model)
- Hamiltonella defensa subsp. Acyrthosiphon pisum (strain 5AT): gmhA, Phosphoheptose isomerase (C4K7X8; by sequence model)
- Helicobacter hepaticus (strain ATCC 51449 / 3B1): gmhA, Phosphoheptose isomerase (Q7VFZ4; by sequence model)
- Helicobacter pylori (strain ATCC 700392 / 26695) (Campylobacter pylori): gmhA, Phosphoheptose isomerase (O25528; by sequence model)
- Helicobacter pylori (strain HPAG1): gmhA, Phosphoheptose isomerase (Q1CT15; by sequence model)
- Helicobacter pylori (strain J99 / ATCC 700824) (Campylobacter pylori J99): gmhA, Phosphoheptose isomerase (Q9ZKZ1; by sequence model)
- Helicobacter pylori (strain P12): gmhA, Phosphoheptose isomerase (B6JM81; by sequence model)
- Helicobacter pylori (strain Shi470): gmhA, Phosphoheptose isomerase (B2USX3; by sequence model)
- Histophilus somni (strain 2336) (Haemophilus somnus): gmhA, Phosphoheptose isomerase (B0USS3; by sequence model)
- Klebsiella pneumoniae subsp. pneumoniae (strain ATCC 700721 / MGH 78578): gmhA, Phosphoheptose isomerase (A6T518; by sequence model)
- Klebsiella variicola (strain 342) (Klebsiella pneumoniae): gmhA, Phosphoheptose isomerase (B5Y1F4; by sequence model)
- Laribacter hongkongensis (strain HLHK9): gmhA, Phosphoheptose isomerase (C1D5I3; by sequence model)
- Leptospira biflexa serovar Patoc (strain Patoc 1 / ATCC 23582 / Paris): gmhA, Phosphoheptose isomerase (B0SR27; by sequence model)
- Leptospira biflexa serovar Patoc (strain Patoc 1 / Ames): gmhA, Phosphoheptose isomerase (B0SHL8; by sequence model)
- Leptospira borgpetersenii serovar Hardjo-bovis (strain JB197): gmhA, Phosphoheptose isomerase (Q04RN4; by sequence model)
- Leptospira borgpetersenii serovar Hardjo-bovis (strain L550): gmhA, Phosphoheptose isomerase (Q051Y7; by sequence model)
- Leptospira interrogans serogroup Icterohaemorrhagiae serovar Lai (strain 56601): gmhA, Phosphoheptose isomerase (Q8F4E9; by sequence model)
- Leptospira interrogans serogroup Icterohaemorrhagiae serovar copenhageni (strain Fiocruz L1-130): gmhA, Phosphoheptose isomerase (Q72RC1; by sequence model)
- Maridesulfovibrio salexigens (strain ATCC 14822 / DSM 2638 / NCIMB 8403 / VKM B-1763) (Desulfovibrio salexigens): gmhA, Phosphoheptose isomerase (C6C0L8; by sequence model)
- Methanocaldococcus jannaschii (strain ATCC 43067 / DSM 2661 / JAL-1 / JCM 10045 / NBRC 100440) (Methanococcus jannaschii): gmhA, Probable phosphoheptose isomerase (Q58731; by sequence model)
- Methylibium petroleiphilum (strain ATCC BAA-1232 / LMG 22953 / PM1): gmhA, Phosphoheptose isomerase (A2SMC9; by sequence model)
- Methylococcus capsulatus (strain ATCC 33009 / NCIMB 11132 / Bath): gmhA, Phosphoheptose isomerase (Q60CC5; by sequence model)
- Mycobacterium bovis (strain ATCC BAA-935 / AF2122/97): gmhA, Phosphoheptose isomerase (P0A605; by sequence model)
- Mycobacterium bovis (strain BCG / Pasteur 1173P2): gmhA, Phosphoheptose isomerase (A1KET4; by sequence model)
- Mycobacterium bovis (strain BCG / Tokyo 172 / ATCC 35737 / TMC 1019): gmhA, Phosphoheptose isomerase (C1AJD9; by sequence model)
- Mycobacterium tuberculosis (strain ATCC 25177 / H37Ra): gmhA, Phosphoheptose isomerase (A5TYI7; by sequence model)
- Mycobacterium tuberculosis (strain CDC 1551 / Oshkosh): gmhA, Phosphoheptose isomerase (P9WGG0; by sequence model)
- Neisseria gonorrhoeae (strain ATCC 700825 / FA 1090): gmhA, Phosphoheptose isomerase (Q5F5E3; by sequence model)
- Neisseria gonorrhoeae (strain NCCP11945): gmhA, Phosphoheptose isomerase (B4RQP9; by sequence model)
- Neisseria meningitidis serogroup A / serotype 4A (strain DSM 15465 / Z2491): gmhA, Phosphoheptose isomerase (P0A0Y5; by sequence model)
- Neisseria meningitidis serogroup B (strain ATCC BAA-335 / MC58): gmhA, Phosphoheptose isomerase (P0A0Y6; by sequence model)
- Neisseria meningitidis serogroup C (strain 053442): gmhA, Phosphoheptose isomerase (A9M479; by sequence model)
- Neisseria meningitidis serogroup C / serotype 2a (strain ATCC 700532 / DSM 15464 / FAM18): gmhA, Phosphoheptose isomerase (A1KWG6; by sequence model)
- Nitratidesulfovibrio vulgaris (strain ATCC 29579 / DSM 644 / CCUG 34227 / NCIMB 8303 / VKM B-1760 / Hildenborough) (Desulfovibrio vulgaris): gmhA, Phosphoheptose isomerase (Q72AV1; by sequence model)
- Nitratidesulfovibrio vulgaris (strain DSM 19637 / Miyazaki F) (Desulfovibrio vulgaris): gmhA, Phosphoheptose isomerase (B8DKW0; by sequence model)
- Nitratiruptor sp. (strain SB155-2): gmhA, Phosphoheptose isomerase (A6Q4Z5; by sequence model)
- Paramagnetospirillum magneticum (strain ATCC 700264 / AMB-1) (Magnetospirillum magneticum): gmhA, Phosphoheptose isomerase (Q2WBD9; by sequence model)
- Pasteurella multocida (strain Pm70): gmhA, Phosphoheptose isomerase (P57814; by sequence model)
- Pectobacterium atrosepticum (strain SCRI 1043 / ATCC BAA-672) (Erwinia carotovora subsp. atroseptica): gmhA, Phosphoheptose isomerase (Q6D1H3; by sequence model)
- Pectobacterium carotovorum subsp. carotovorum (strain PC1): gmhA, Phosphoheptose isomerase (C6DCY7; by sequence model)
- Pelobacter propionicus (strain DSM 2379 / NBRC 103807 / OttBd1): gmhA, Phosphoheptose isomerase (A1AV13; by sequence model)
- Pelodictyon phaeoclathratiforme (strain DSM 5477 / BU-1): gmhA, Phosphoheptose isomerase (B4SGD2; by sequence model)
- Photorhabdus laumondii subsp. laumondii (strain DSM 15139 / CIP 105565 / TT01) (Photorhabdus luminescens subsp. laumondii): gmhA, Phosphoheptose isomerase (Q7N7F7; by sequence model)
- Proteus mirabilis (strain HI4320): gmhA, Phosphoheptose isomerase (B4EUT1; by sequence model)
- Pseudoalteromonas atlantica (strain T6c / ATCC BAA-1087): gmhA, Phosphoheptose isomerase (Q15PJ1; by sequence model)
- Pseudomonas aeruginosa (strain ATCC 15692 / DSM 22644 / CIP 104116 / JCM 14847 / LMG 12228 / 1C / PRS 101 / PAO1): gmhA, Phosphoheptose isomerase (Q9HVZ0)
- Pseudomonas aeruginosa (strain LESB58): gmhA, Phosphoheptose isomerase (B7UZK3; by sequence model)
- Pseudomonas aeruginosa (strain UCBPP-PA14): gmhA, Phosphoheptose isomerase (Q02H15; by sequence model)
- Pseudomonas entomophila (strain DSM 28517 / CCUG 61470 / CECT 7985 / L48): gmhA, Phosphoheptose isomerase (Q1I5A5; by sequence model)
- Pseudomonas fluorescens (strain Pf0-1): gmhA, Phosphoheptose isomerase (Q3K731; by sequence model)
- Pseudomonas fluorescens (strain SBW25): gmhA, Phosphoheptose isomerase (C3KBY0; by sequence model)
- Pseudomonas paraeruginosa (strain DSM 24068 / PA7) (Pseudomonas aeruginosa (strain PA7)): gmhA, Phosphoheptose isomerase (A6VB98; by sequence model)
- Pseudomonas putida (strain ATCC 700007 / DSM 6899 / JCM 31910 / BCRC 17059 / LMG 24140 / F1): gmhA, Phosphoheptose isomerase (A5W8R3; by sequence model)
- Pseudomonas putida (strain GB-1): gmhA, Phosphoheptose isomerase (B0KFT9; by sequence model)
- Pseudomonas putida (strain W619): gmhA, Phosphoheptose isomerase (B1J1X7; by sequence model)
- Pseudomonas syringae pv. syringae (strain B728a): gmhA, Phosphoheptose isomerase (Q4ZNX7; by sequence model)
- Psychromonas ingrahamii (strain DSM 17664 / CCUG 51855 / 37): gmhA, Phosphoheptose isomerase (A1SUJ5; by sequence model)
- Rhodospirillum rubrum (strain ATCC 11170 / ATH 1.1.1 / DSM 467 / LMG 4362 / NCIMB 8255 / S1): gmhA, Phosphoheptose isomerase (Q2RR43; by sequence model)
- Roseiflexus sp. (strain RS-1): gmhA, Phosphoheptose isomerase (A5UVV6; by sequence model)
- Salmonella agona (strain SL483): gmhA, Phosphoheptose isomerase (B5EWJ3; by sequence model)
- Salmonella choleraesuis (strain SC-B67): gmhA, Phosphoheptose isomerase (Q57SU4; by sequence model)
- Salmonella dublin (strain CT_02021853): gmhA, Phosphoheptose isomerase (B5FJW2; by sequence model)
- Salmonella enteritidis PT4 (strain P125109): gmhA, Phosphoheptose isomerase (B5R470; by sequence model)
- Salmonella gallinarum (strain 287/91 / NCTC 13346): gmhA, Phosphoheptose isomerase (B5R5Q7; by sequence model)
- Salmonella heidelberg (strain SL476): gmhA, Phosphoheptose isomerase (B4T7P3; by sequence model)
- Salmonella newport (strain SL254): gmhA, Phosphoheptose isomerase (B4SVV2; by sequence model)
- Salmonella paratyphi A (strain AKU_12601): gmhA, Phosphoheptose isomerase (B5BDQ9; by sequence model)
- Salmonella paratyphi A (strain ATCC 9150 / SARB42): gmhA, Phosphoheptose isomerase (Q5PF73; by sequence model)
- Salmonella paratyphi B (strain ATCC BAA-1250 / SPB7): gmhA, Phosphoheptose isomerase (A9MY16; by sequence model)
- Salmonella schwarzengrund (strain CVM19633): gmhA, Phosphoheptose isomerase (B4TYM6; by sequence model)
- Salmonella typhi: gmhA, Phosphoheptose isomerase (P63222; by sequence model)
- Salmonella typhimurium (strain LT2 / SGSC1412 / ATCC 700720): gmhA, Phosphoheptose isomerase (P63223; by sequence model)
- Serratia proteamaculans (strain 568): gmhA, Phosphoheptose isomerase (A8GAB6; by sequence model)
- Shewanella amazonensis (strain ATCC BAA-1098 / SB2B): gmhA, Phosphoheptose isomerase (A1SB02; by sequence model)
- Shewanella baltica (strain OS155 / ATCC BAA-1091): gmhA, Phosphoheptose isomerase (A3DA03; by sequence model)
- Shewanella baltica (strain OS185): gmhA, Phosphoheptose isomerase (A6WTQ0; by sequence model)
- Shewanella baltica (strain OS195): gmhA, Phosphoheptose isomerase (A9L683; by sequence model)
- Shewanella baltica (strain OS223): gmhA, Phosphoheptose isomerase (B8EBE0; by sequence model)
- Shewanella denitrificans (strain OS217 / ATCC BAA-1090 / DSM 15013): gmhA, Phosphoheptose isomerase (Q12SK9; by sequence model)
- Shewanella frigidimarina (strain NCIMB 400): gmhA, Phosphoheptose isomerase (Q088R5; by sequence model)
- Shewanella halifaxensis (strain HAW-EB4): gmhA, Phosphoheptose isomerase (B0TL65; by sequence model)
- Shewanella loihica (strain ATCC BAA-1088 / PV-4): gmhA, Phosphoheptose isomerase (A3Q9E9; by sequence model)
- Shewanella oneidensis (strain ATCC 700550 / JCM 31522 / CIP 106686 / LMG 19005 / NCIMB 14063 / MR-1): gmhA, Phosphoheptose isomerase (Q8EK08; by sequence model)
- Shewanella pealeana (strain ATCC 700345 / ANG-SQ1): gmhA, Phosphoheptose isomerase (A8GZ41; by sequence model)
- Shewanella piezotolerans (strain WP3 / JCM 13877): gmhA, Phosphoheptose isomerase (B8CNK0; by sequence model)
- Shewanella putrefaciens (strain CN-32 / ATCC BAA-453): gmhA, Phosphoheptose isomerase (A4YBR9; by sequence model)
- Shewanella sediminis (strain HAW-EB3): gmhA, Phosphoheptose isomerase (A8G184; by sequence model)
- Shewanella sp. (strain ANA-3): gmhA, Phosphoheptose isomerase (A0L231; by sequence model)
- Shewanella sp. (strain MR-4): gmhA, Phosphoheptose isomerase (Q0HDW8; by sequence model)
- Shewanella sp. (strain MR-7): gmhA, Phosphoheptose isomerase (Q0I041; by sequence model)
- Shewanella sp. (strain W3-18-1): gmhA, Phosphoheptose isomerase (A1RPP6; by sequence model)
- Shewanella woodyi (strain ATCC 51908 / MS32): gmhA, Phosphoheptose isomerase (B1KP81; by sequence model)
- Shigella boydii serotype 18 (strain CDC 3083-94 / BS512): gmhA, Phosphoheptose isomerase (B2U3R4; by sequence model)
- Shigella boydii serotype 4 (strain Sb227): gmhA, Phosphoheptose isomerase (Q325S4; by sequence model)
- Shigella dysenteriae serotype 1 (strain Sd197): gmhA, Phosphoheptose isomerase (Q32JN6; by sequence model)
- Shigella flexneri: gmhA, Phosphoheptose isomerase (P63227; by sequence model)
- Shigella sonnei (strain Ss046): gmhA, Phosphoheptose isomerase (Q3Z5B4; by sequence model)
- Sodalis glossinidius (strain morsitans): gmhA, Phosphoheptose isomerase (Q2NVF5; by sequence model)
- Solidesulfovibrio magneticus (strain ATCC 700980 / DSM 13731 / RS-1) (Desulfovibrio magneticus): gmhA, Phosphoheptose isomerase (C4XJU6; by sequence model)
- Streptomyces coelicolor (strain ATCC BAA-471 / A3(2) / M145): gmhA, Phosphoheptose isomerase (Q9Z5B6; by sequence model)
- Sulfurimonas denitrificans (strain ATCC 33889 / DSM 1251) (Thiomicrospira denitrificans (strain ATCC 33889 / DSM 1251)): gmhA, Phosphoheptose isomerase (Q30T29; by sequence model)
- Synechocystis sp. (strain ATCC 27184 / PCC 6803 / Kazusa): gmhA, Phosphoheptose isomerase (Q55797; by sequence model)
- Syntrophotalea carbinolica (strain DSM 2380 / NBRC 103641 / GraBd1) (Pelobacter carbinolicus): gmhA, Phosphoheptose isomerase (Q3A538; by sequence model)
- Thermodesulfovibrio yellowstonii (strain ATCC 51303 / DSM 11347 / YP87): gmhA, Phosphoheptose isomerase (B5YJT7; by sequence model)
- Thermoplasma acidophilum (strain ATCC 25905 / DSM 1728 / JCM 9062 / NBRC 15155 / AMRC-C165): gmhA, Probable phosphoheptose isomerase (Q9HJV9; by sequence model)
- Thermoplasma volcanium (strain ATCC 51530 / DSM 4299 / JCM 9571 / NBRC 15438 / GSS1): gmhA, Probable phosphoheptose isomerase (Q97A25; by sequence model)
- Thiobacillus denitrificans (strain ATCC 25259 / T1): gmhA, Phosphoheptose isomerase (Q3SMI5; by sequence model)
- Tolumonas auensis (strain DSM 9187 / NBRC 110442 / TA 4): gmhA, Phosphoheptose isomerase (C4LC62; by sequence model)
- Trichlorobacter lovleyi (strain ATCC BAA-1151 / DSM 17278 / SZ) (Geobacter lovleyi): gmhA, Phosphoheptose isomerase (B3E5N0; by sequence model)
- Vibrio cholerae serotype O1 (strain ATCC 39315 / El Tor Inaba N16961): gmhA, Phosphoheptose isomerase (Q9KPY2)
- Vibrio parahaemolyticus serotype O3:K6 (strain RIMD 2210633): gmhA, Phosphoheptose isomerase (Q87MG7; by sequence model)
- Vibrio vulnificus (strain CMCP6): gmhA, Phosphoheptose isomerase (Q8DBC5; by sequence model)
- Wolinella succinogenes (strain ATCC 29543 / DSM 1740 / CCUG 13145 / JCM 31913 / LMG 7466 / NCTC 11488 / FDC 602W) (Vibrio succinogenes): gmhA, Phosphoheptose isomerase (Q7M9U0; by sequence model)
- Yersinia enterocolitica serotype O:8 / biotype 1B (strain NCTC 13174 / 8081): gmhA, Phosphoheptose isomerase (A1JP02; by sequence model)
- Yersinia pestis: gmhA, Phosphoheptose isomerase (Q8ZBY7; by sequence model)
- Yersinia pestis (strain Pestoides F): gmhA, Phosphoheptose isomerase (A4TPM1; by sequence model)
- Yersinia pestis bv. Antiqua (strain Angola): gmhA, Phosphoheptose isomerase (A9R2Y9; by sequence model)
- Yersinia pestis bv. Antiqua (strain Antiqua): gmhA, Phosphoheptose isomerase (Q1C4C6; by sequence model)
- Yersinia pestis bv. Antiqua (strain Nepal516): gmhA, Phosphoheptose isomerase (Q1CLE7; by sequence model)
- Yersinia pseudotuberculosis serotype O:1b (strain IP 31758): gmhA, Phosphoheptose isomerase (A7FLK2; by sequence model)
- Yersinia pseudotuberculosis serotype O:3 (strain YPIII): gmhA, Phosphoheptose isomerase (B1JIJ3; by sequence model)

Literature: PMID:19923728, PMID:18056714, PMID:20447408, PMID:11279237
